N-acetylneuraminate degradation in Streptococcus agalactiae serotype V (strain ATCC BAA-611 / 2603 V/R)

Class: Amino-sugar metabolism

Sub-pathway: D-fructose 6-phosphate from N-acetylneuraminate
Step 3 of 5: N-acetylmannosamine-6-phosphate 2-epimerase, gene nanE (SAG0033), UniProt P65519, EC 5.1.3.9
  an N-acyl-D-mannosamine 6-phosphate => an N-acyl-D-glucosamine 6-phosphate [RHEA:23932]
  aldehydo-N-acetyl-D-mannosamine 6-phosphate => N-acetyl-D-glucosamine 6-phosphate [RHEA:25257]
  Evidence for the pathway: by sequence model
Step 5 of 5: Glucosamine-6-phosphate deaminase, gene nagB (SAG0799), UniProt P65515, EC 3.5.99.6
  alpha-D-glucosamine 6-phosphate + H2O = beta-D-fructose 6-phosphate + NH4(+) [RHEA:12172]
  Function: Catalyzes the reversible isomerization-deamination of glucosamine 6-phosphate (GlcN6P) to form fructose 6-phosphate (Fru6P) and ammonium ion.
  Evidence for the pathway: by sequence model
